Pathway: hydrogen sulfide biosynthesis
Organism: Thiobacillus denitrificans (strain ATCC 25259 / T1)

Class: Sulfur metabolism

Sub-pathway: sulfite from sulfate
Step 1 of 3: Sulfate adenylyltransferase, gene sat (Tbd_0874), UniProt Q3SEZ6, EC 2.7.7.4
  sulfate + ATP + H(+) = adenosine 5'-phosphosulfate + diphosphate [RHEA:18133]
  Evidence for the pathway: by sequence model
